Procaterol (INN)
KEGG drug D08424
Also called: Meptin (TN)

Properties:
  Formula: C16H22N2O3
  Exact mass: 290.163
  Mol weight: 290.3575

Efficacy:
  Bronchodilator, beta2-Adrenergic receptor agonist

Targets:
  ADRB2

Pathways of the targets:
  Calcium signaling pathway (hsa04020)
  cAMP signaling pathway (hsa04024)
  Neuroactive ligand-receptor interaction (hsa04080)

Metabolism:
  Enzyme: CYP3A4

Interactions:
  Drug interaction

Class:
  Cardiovascular agent
  DG01456  Adrenergic receptor agonist
  DG01455  beta-Adrenergic receptor agonist
  DG01452  beta2-Adrenergic receptor agonist
  Metabolizing enzyme substrate
  DG01633  CYP3A/CYP3A4 substrate
  DG02913  CYP3A4 substrate

Classification:
  Anatomical Therapeutic Chemical (ATC) classification > R RESPIRATORY SYSTEM > R03 DRUGS FOR OBSTRUCTIVE AIRWAY DISEASES > R03A ADRENERGICS, INHALANTS > R03AC Selective beta-2-adrenoreceptor agonists > R03AC16 Procaterol
  Anatomical Therapeutic Chemical (ATC) classification > R RESPIRATORY SYSTEM > R03 DRUGS FOR OBSTRUCTIVE AIRWAY DISEASES > R03C ADRENERGICS FOR SYSTEMIC USE > R03CC Selective beta-2-adrenoreceptor agonists > R03CC08 Procaterol
  Drug groups > Cardiovascular agent > DG01456  Adrenergic receptor agonist > DG01455  beta-Adrenergic receptor agonist > DG01452  beta2-Adrenergic receptor agonist > DG01055  Procaterol
  Drug groups > Metabolizing enzyme substrate > DG01633  CYP3A/CYP3A4 substrate > DG02913  CYP3A4 substrate > DG01055  Procaterol
  Target-based classification of drugs > G Protein-coupled receptors > Rhodopsin family > Adrenaline > ADRB2
  Drug metabolizing enzymes and transporters [br08309.html] > Drug metabolizing enzymes

Comment:
  Phenethylamine derivative
  ATC code: R03AC16 R03CC08
  Chemical structure group: DG01055
  Product (DG01055): D05366<JP>

Cross-references:
  CAS: 72332-33-3
  PubChem: 96025110
  LigandBox: D08424
  NIKKAJI: J244.926I
